A compound

## Properties
  Formula: C19H26O3
  Exact mass: 302.1882
  Mol weight: 302.41

## Reactions
  Androstenedione + Reduced acceptor + Oxygen <=> this compound + Acceptor + H2O (R01833, EC 1.14.99.12)
  this compound + H2O <=> Testolate (R03641, EC 3.1.1.37)
  Androstenedione + NADPH + H+ + Oxygen <=> this compound + NADP+ + H2O (R08205, EC 1.14.13.54)

## Pathways
  Steroid hormone biosynthesis (map00140)

## Classification
  Lipids > ST  Sterol lipids > ST02 Steroids > ST0202 C19 steroids (androgens) and derivatives

This compound is Testololactone.
KEGG compound C04676
Also called: 3-Oxo-13,17-secoandrost-4-ene-17,13alpha-lactone

## Cross-references
  CAS: 4416-57-3
  PubChem: 7257
  ChEBI: 18084
  LIPIDMAPS: LMST02020061
  J-GLOBAL: J39.509I
